demethylmenaquinol-6 biosynthesis II

1 reaction in ModelSEED biochemistry, ordered through shared intermediates.

1. unnamed reaction (rxn44169): H+ + all-trans-Hexaprenyl diphosphate + 1,4-Dihydroxy-6-naphthoate => CO2 + PPi + DMKH2-6

Classes: Demethylmenaquinol-6 Biosynthesis; Demethylmenaquinol Biosynthesis; Quinol and Quinone Biosynthesis; Cofactor, Prosthetic Group, Electron Carrier, and Vitamin Biosynthesis

Contained in: superpathway of demethylmenaquinol-6 biosynthesis II